Possible Homo sapiens genes, matched automatically to the figure's text: PIK3R6, THRA, THRB, RICTOR, MAPK14, MAPK8, MTOR, IMPG2, MAPK12, MAPK11, PIK3CB, MAPKAP1, TECR, PIK3CD, PIK3CG, MLST8, MAPK13, PIK3R4, PIK3CA, PIK3R3, MAPK10, MAPK9, MAPK3, AKT1, PIK3R5, MAPK1, AKT2, AKT3

Caption: Proposed model for the host translation regulation by HCV NS5A. NS5A enhances host translation through up-regulation of regulatory pathways and direct interaction with mRNA-binding eIF4F complex. NS5A activates mTOR through PI3K-AKT pathway. Activated mTOR enhances host translation through phosphorylation of 4EBP1 and S6K1, both the events acting positively on translation initiation. NS5A enhances eIF4E phosphorylation that also up-regulates translation initiation machinery. NS5A also associates with eIF4F complex and was detected in polysomal fractions. All these events augmented eIF4F complex assembly that is an indicator of enhanced translation initiation.
Paper: Hepatitis C Virus NS5A Binds to the mRNA Cap-binding Eukaryotic Translation Initiation 4F (eIF4F) Complex and Up-regulates Host Translation Initiation Machinery through eIF4E-binding Protein 1 Inactivation. Anju George, et al. J Biol Chem. 2012 Feb 10;287(7):5042-5058. PMC3281608, F11
Pathway figure: Proposed model for the host translation regulation by HCV NS5A
